EC 1.1.1.335: UDP-N-acetyl-2-amino-2-deoxyglucuronate dehydrogenase (BRENDA)
Reaction: UDP-N-acetyl-2-amino-2-deoxy-alpha-D-glucuronate + NAD+ = UDP-2-acetamido-2-deoxy-alpha-D-ribo-hex-3-uluronate + NADH + H+
Class: Oxidoreductases > Acting on the CH-OH group of donors > With NAD+ or NADP+ as acceptor
Synonyms: PGN_0168, WblA, WbpB, WlbA
MetaCyc pathways: UDP-2,3-diacetamido-2,3-dideoxy-alpha-D-mannuronate biosynthesis

Westman, E.L.; McNally, D.J.; Charchoglyan, A.; Brewer, D.; Field, R.A.; Lam, J.S. Characterization of WbpB, WbpE, and WbpD and reconstitution of a pathway for the biosynthesis of UDP-2,3-diacetamido-2,3-dideoxy-D-mannuronic acid in Pseudomonas aeruginosa (2009), J. Biol. Chem., 284, 11854-11862.
Organisms: Pseudomonas aeruginosa
Protein: wbpB (G3XD23)
Substrates and products: 2-acetamido-2-deoxy-alpha-D-glucuronic acid + NAD+ + L-glutamate -> UDP-2-acetamido-3-amino-2,3-dideoxy-alpha-D-glucuronic acid + NADH + 2-ketoglutarate (activity of enzyme His6-WbpB is detected only in presence of transaminase WbpE, and vice versa; product: product of the coupled reaction of enzyme WbpB and transaminase WbpE)
Storage: -20°C, stable for at least 3 weeks
Cloning: expression in Escherichia coli
Application: synthesis (synthesis of preparative quantities of 2-acetamido-3-amino-2,3-dideoxy-D-glucuronic acid and 2,3-diacetamido-2,3-dideoxy-D-glucuronic acid by coupled reaction of enzyme WbpB and transaminase WpbE)

Larkin, A.; Imperiali, B. Biosynthesis of UDP-GlcNAc(3NAc)A by WbpB, WbpE, and WbpD: enzymes in the Wbp pathway responsible for O-antigen assembly in Pseudomonas aeruginosa PAO1 (2009), Biochemistry, 48, 5446-5455.
Organisms: Pseudomonas aeruginosa
Protein: wbpB (G3XD23)
Substrates and products: UDP-2-acetamido-2-deoxy-alpha-D-glucuronate + NAD+ -> UDP-2-acetamido-2-deoxy-alpha-D-ribo-hex-3-uluronate + NADH + H+ (isolated enzyme EWbpB in presence of UDP-2-acetamido-2-deoxy-alpha-D-glucuronate and NAD+ does not show enzymic activity. Upon the addition of WbpE and L-glutamate to the reaction, complete turnover of the starting material and the formation of UDP-2-acetamido-3-amino-2,3-dideoxy-D-glucuronic acid are observed. No turnover is observed in the presence of UDP-N-acetyl-D-glucosamine or UDP-UDP-N-acetyl-D-galactosamine, and only minimal turnover is observed when UDP-D-glucuronic acid is used as the nucleotide sugar substrate. Enzyme WbpB prefers the glucopyranose configuration of the sugar as well as the presence of both the carboxylate at the C'' carbon and the acetylated amine at the C'' position. WbpE is specific for L-glutamate as the amine donor. Presence of 2-ketoglutarate is required as oxidant for NAD+ recycling)
Cofactors: NAD+; NADH
Activators (+): 2-oxoglutarate (required as oxidant for NAD+ recycling, product of 2-oxoglutarate reduction is 2-hydroxyglutarate)
Function: physiological function (enzyme WbpB is part of the B-band O-antigen pathway of Pseudomonas aeruginosa lipopolysaccharide. Proteins WbpB and WbpE are a dehydrogenase/aminotransferase pair that converts UDP-GlcNAcA to UDP-GlcNAc(3NH2)A in a coupled reaction via a NAD+ recycling pathway)
Subunits: x * 38271, calculated for recombinant enzyme including His- and T7 tags
Molecular weight: 38271 Da (x * 38271, calculated for recombinant enzyme including His- and T7 tags)
pH optimum: 8 (coupled reaction of enzymes WbpB/WbpE)
Temperature optimum: 30 °C (coupled reaction of enzymes WbpB/WbpE)
Storage: -20°C, stable for at least 3 months
Cloning: expression in Escherichia coli
Application: synthesis (enzyme WbpB and the related enzymes of the B-band O-antigen pathway of Pseudomonas aeruginosa lipopolysaccharide, WbpA, WbpE, WbpD and WbpI, can be combined in vitro to generate UDP-ManNAc(3NAc)A in a single reaction vessel, thereby providing supplies of this complex glycosyl donor for future studies of lipopolysaccharide assembly)
Names used: WbpB

Thoden, J.; Holden, H. Structural and functional studies of WlbA: A dehydrogenase involved in the biosynthesis of 2,3-diacetamido-2,3-dideoxy-D-mannuronic acid (2010), Biochemistry, 49, 7939-7948.
Organisms: Pseudomonas aeruginosa, Thermus thermophilus
Protein: wbpB (G3XD23) [Pseudomonas aeruginosa]; wbpB (Q72KX8) [Thermus thermophilus]
Crystal structure: crystal structure of the enzyme in a complex with NAD(H), to 1.5 A resolution. The tetrameric enzyme assumes an unusual quaternary structure with the dinucleotides positioned quite closely to one another. Both 2-oxoglutarate and the UDP-linked sugar bind in the enzyme active site with their carbon atoms, C-2 and C-3', respectively, abutting the re face of the cofactor. They are positioned about 3 A from the nicotinamide C-4. The UDP-linked sugar substrate adopts a highly unusual curved conformation when bound in the enzyme's active site cleft [Pseudomonas aeruginosa]; crystal structures of the enzyme in a complex with NAD(H) and 2-oxoglutarate, and the enzyme in a complex with NAD(H) and its substrate UDP-N-acetyl-D-glucosaminuronic acid, to 1.45 A and 2.0 A resolution, respectively. The tetrameric enzyme assumes an unusual quaternary structure with the dinucleotides positioned quite closely to one another. Both 2-oxoglutarate and the UDP-linked sugar bind in the enzyme active site with their carbon atoms, C-2 and C-3', respectively, abutting the re face of the cofactor. They are positioned about 3 A from the nicotinamide C-4. The UDP-linked sugar substrate adopts a highly unusual curved conformation when bound in the enzyme's active site cleft. Residues Lys101 and His185 most likely play key roles in catalysis [Thermus thermophilus]
Cloning: expression in Escherichia coli [Pseudomonas aeruginosa, Thermus thermophilus]
Names used: WblA [Pseudomonas aeruginosa, Thermus thermophilus]

Thoden, J.; Holden, H. Biochemical and structural characterization of WlbA from Bordetella pertussis and Chromobacterium violaceum: Enzymes required for the biosynthesis of 2,3-diacetamido-2,3-dideoxy-D-mannuronic acid (2011), Biochemistry, 50, 1483-1491.
Organisms: Bordetella pertussis, Chromobacterium violaceum
Protein: CV_4127 (Q7NQL0) (putative) [Chromobacterium violaceum]
Substrates and products: the reaction mechanism is sequential, enzyme does not require 2-ketoglutarate for activity. No substrates: UDP-glucose, UDP-galactose, UDP-N-acetylglucosamine [Bordetella pertussis]; the reaction mechanism is sequential, enzyme does not require 2-oxoglutarate for activity. No substrates: UDP-glucose, UDP-galactose, UDP-N-acetylglucosamine [Chromobacterium violaceum]; UDP-2-acetamido-2-deoxy-alpha-D-glucuronate + NAD+ -> UDP-2-acetamido-2-deoxy-alpha-D-ribo-hex-3-uluronate + NADH + H+ [Bordetella pertussis, Chromobacterium violaceum]; UDP-alpha-D-glucuronate + NAD+ -> UDP-alpha-D-ribo-hex-3-uluronate + NADH + H+ [Bordetella pertussis, Chromobacterium violaceum]
Cofactors: NAD+ [Bordetella pertussis, Chromobacterium violaceum]
KM: 0.0056 mM for UDP-2-acetamido-2-deoxy-alpha-D-glucuronate (presence of transaminase WlbC, 25°C, pH 8.5) [Chromobacterium violaceum]; 0.015 mM for UDP-2-acetamido-2-deoxy-alpha-D-glucuronate (presence of transaminase WlbC, 25°C, pH 8.5) [Bordetella pertussis]; 0.2 mM for UDP-alpha-D-glucuronate (25°C, pH 8.5) [Chromobacterium violaceum]; 0.47 mM for NAD+ (25°C, pH 8.5) [Chromobacterium violaceum]; 0.97 mM for NAD+ (25°C, pH 8.5) [Bordetella pertussis]; 1.1 mM for UDP-2-acetamido-2-deoxy-alpha-D-glucuronate (25°C, pH 8.5) [Chromobacterium violaceum]; 2.05 mM for UDP-alpha-D-glucuronate (25°C, pH 8.5) [Bordetella pertussis]; 2.36 mM for UDP-2-acetamido-2-deoxy-alpha-D-glucuronate (25°C, pH 8.5) [Bordetella pertussis]
kcat: 0.00015 s-1 for UDP-alpha-D-glucuronate (25°C, pH 8.5) [Chromobacterium violaceum]; 0.00031 s-1 for UDP-2-acetamido-2-deoxy-alpha-D-glucuronate (25°C, pH 8.5) [Chromobacterium violaceum]; 0.00076 s-1 for UDP-2-acetamido-2-deoxy-alpha-D-glucuronate (presence of transaminase WlbC, 25°C, pH 8.5) [Chromobacterium violaceum]; 0.0021 s-1 for UDP-alpha-D-glucuronate (25°C, pH 8.5) [Bordetella pertussis]; 0.0039 s-1 for UDP-2-acetamido-2-deoxy-alpha-D-glucuronate (presence of transaminase WlbC, 25°C, pH 8.5) [Bordetella pertussis]; 0.0047 s-1 for UDP-2-acetamido-2-deoxy-alpha-D-glucuronate (25°C, pH 8.5) [Bordetella pertussis]
kcat/KM: 0.00028 mM-1 s-1 for UDP-2-acetamido-2-deoxy-alpha-D-glucuronate (25°C, pH 8.5) [Chromobacterium violaceum]; 0.00075 mM-1 s-1 for UDP-alpha-D-glucuronate (25°C, pH 8.5) [Chromobacterium violaceum]; 0.001 mM-1 s-1 for UDP-alpha-D-glucuronate (25°C, pH 8.5) [Bordetella pertussis]; 0.002 mM-1 s-1 for UDP-2-acetamido-2-deoxy-alpha-D-glucuronate (25°C, pH 8.5) [Bordetella pertussis]; 0.136 mM-1 s-1 for UDP-2-acetamido-2-deoxy-alpha-D-glucuronate (presence of transaminase WlbC, 25°C, pH 8.5) [Chromobacterium violaceum]; 0.26 mM-1 s-1 for UDP-2-acetamido-2-deoxy-alpha-D-glucuronate (presence of transaminase WlbC, 25°C, pH 8.5) [Bordetella pertussis]
Crystal structure: in presence of NAD(H) and substrate to 2.13 A and 1.5 A resolution. Enzyme displays octameric quaternary structure with the active sites positioned far apart. The octamers can be envisioned as tetramers of dimers. The carboxylate group attached to the C-5' carbon of the hexose in the natural substrate, UDP-N-acetyl-D-glucosaminuronic acid, is held firmly in place in the enzyme WlbA active site by the side chains of Arg165 and Tyr169 [Bordetella pertussis, Chromobacterium violaceum]
Cloning: expression in Escherichia coli [Bordetella pertussis, Chromobacterium violaceum]
Names used: WlbA [Bordetella pertussis, Chromobacterium violaceum]

Shoji, M.; Sato, K.; Yukitake, H.; Naito, M.; Nakayama, K. Involvement of the Wbp pathway in the biosynthesis of Porphyromonas gingivalis lipopolysaccharide with anionic polysaccharide (2014), Sci. Rep., 4, 5056.
Organisms: Porphyromonas gingivalis, Porphyromonas gingivalis DSM 20709
Protein: wbpB (B2RH42) [Porphyromonas gingivalis, Porphyromonas gingivalis DSM 20709]
Natural substrates and products: UDP-N-acetyl-alpha-D-mannosamine + 2 NAD+ + H2O -> UDP-N-acetyl-alpha-D-mannosaminuronate + 2 NADH + 2 H+ [Porphyromonas gingivalis, Porphyromonas gingivalis DSM 20709]
Cofactors: NAD+ [Porphyromonas gingivalis]
Function: malfunction (mutants porR and porT are involved in the pigmentation phenotype in Porphyromonas gingivalis. Porphyromonas gingivalis has two different lipopolysaccharide (LPS) molecules, O-LPS and A-LPS. Porphyromonas gingivalis strain HG66 lacks lipopolysaccharide A-LPS. Introduction of a wild-type wbpB gene into strain HG66 restores formation of A-LPS. Sequencing of the wbpB gene from strain HG66 has revealed the presence of a nonsense mutation in the gene, the porR mutation. The porR mutant possesses O-LPS, but lacks A-LPS) [Porphyromonas gingivalis]; physiological function (A-LPS consists of a lipid A-core and anionic polysaccharide (APS) repeating units containing phosphorylated branched mannan. The PorR, WbpB and UgdA proteins are predicted to participate in the initial synthesis of structural sugar(s) in the anionic polysaccharide) [Porphyromonas gingivalis]
Variants: detection nonsense mutation in the gene wbpB from strain HG66 by sequencing. Porphyromonas gingivalis strain HG66 lacks lipopolysaccharide A-LPS. Introduction of a wild-type wbpB gene into strain HG66 restores formation of A-LPS. Presence of a nonsense mutation in the gene, the porR mutation. The porR mutant possesses O-LPS, but lacks A-LPS [Porphyromonas gingivalis]
Cloning: gene wbpB or PGN_0168, from mutant strain HG66, DNA and amino acid sequence determination and analysis, complementation of the wbpB-defective mutant strain by expression of wild-type gene wbpB [Porphyromonas gingivalis]
Names used: PGN_0168 [Porphyromonas gingivalis]; WbpB [Porphyromonas gingivalis]

Shoji, M.; Sato, K.; Yukitake, H.; Naito, M.; Nakayama, K. Involvement of the Wbp pathway in the biosynthesis of Porphyromonas gingivalis lipopolysaccharide with anionic polysaccharide (2014), Sci. Rep., 4, 5056 .
Organisms: Porphyromonas gingivalis, Porphyromonas gingivalis DSM 20709
Protein: wbpB (B2RH42) [Porphyromonas gingivalis, Porphyromonas gingivalis DSM 20709]
Natural substrates and products: UDP-N-acetyl-alpha-D-mannosamine + 2 NAD+ + H2O -> UDP-N-acetyl-alpha-D-mannosaminuronate + 2 NADH + 2 H+ [Porphyromonas gingivalis, Porphyromonas gingivalis DSM 20709]
Cofactors: NAD+ [Porphyromonas gingivalis]
Function: malfunction (mutants porR and porT are involved in the pigmentation phenotype in Porphyromonas gingivalis. Porphyromonas gingivalis has two different lipopolysaccharide (LPS) molecules, O-LPS and A-LPS. Porphyromonas gingivalis strain HG66 lacks lipopolysaccharide A-LPS. Introduction of a wild-type wbpB gene into strain HG66 restores formation of A-LPS. Sequencing of the wbpB gene from strain HG66 has revealed the presence of a nonsense mutation in the gene, the porR mutation. The porR mutant possesses O-LPS, but lacks A-LPS) [Porphyromonas gingivalis]; physiological function (A-LPS consists of a lipid A-core and anionic polysaccharide (APS) repeating units containing phosphorylated branched mannan. The PorR, WbpB and UgdA proteins are predicted to participate in the initial synthesis of structural sugar(s) in the anionic polysaccharide) [Porphyromonas gingivalis]
Variants: detection nonsense mutation in the gene wbpB from strain HG66 by sequencing. Porphyromonas gingivalis strain HG66 lacks lipopolysaccharide A-LPS. Introduction of a wild-type wbpB gene into strain HG66 restores formation of A-LPS. Presence of a nonsense mutation in the gene, the porR mutation. The porR mutant possesses O-LPS, but lacks A-LPS [Porphyromonas gingivalis]
Cloning: gene wbpB or PGN_0168, from mutant strain HG66, DNA and amino acid sequence determination and analysis, complementation of the wbpB-defective mutant strain by expression of wild-type gene wbpB [Porphyromonas gingivalis]
Names used: PGN_0168 [Porphyromonas gingivalis]; WbpB [Porphyromonas gingivalis]